Carbohydrate sulfotransferase 11 (gene CHST11, UniProt Q9NPF2, HMDBP00286, locus 12q); also called C4S-1, C4ST-1, C4ST1, Chondroitin 4-O-sulfotransferase 1, Chondroitin 4-sulfotransferase 1

Organism: Homo sapiens
Type: enzyme
EC: 2.8.2.5
Location: Golgi apparatus membrane; Single-pass type II membrane protein
General function: Involved in sulfotransferase activity
Specific function: Catalyzes the transfer of sulfate to position 4 of the N-acetylgalactosamine (GalNAc) residue of chondroitin. Chondroitin sulfate constitutes the predominant proteoglycan present in cartilage and is distributed on the surfaces of many cells and extracellular matrices. Can also sulfate Gal residues in desulfated dermatan sulfate. Preferentially sulfates in GlcA->GalNAc unit than in IdoA->GalNAc unit. Does not form 4, 6-di-O-sulfated GalNAc when chondroitin sulfate C is used as an acceptor.
Domains: Sulfotransfer_2 (PF03567)

Reactions:
Phosphoadenosine phosphosulfate + Chondroitin = Adenosine 3',5'-diphosphate + Chondroitin 4-sulfate (experimental data; R02180)

Associated metabolites:
Dermatan sulfate; Chondroitin; Phosphoadenosine phosphosulfate; Adenosine 3',5'-diphosphate

Pathways:
Glycosaminoglycan biosynthesis - chondroitin sulfate / dermatan sulfate (map00532); Sulfite oxidase deficiency (SMP00532); Sulfur metabolism (map00920); Sulfur metabolism (map00920)

Gene Ontology:
Biological process: post-embryonic development; regulation of cell proliferation; carbohydrate metabolic process; developmental growth; negative regulation of apoptotic process; chondroitin sulfate biosynthetic process; embryonic digit morphogenesis; respiratory gaseous exchange; carbohydrate biosynthetic process; chondrocyte development; embryonic viscerocranium morphogenesis; negative regulation of transforming growth factor beta receptor signaling pathway; polysaccharide localization
Cellular component: integral to membrane; Golgi membrane
Component: cell part; membrane part; intrinsic to membrane; integral to membrane
Function: catalytic activity; transferase activity; transferase activity, transferring sulfur-containing groups; sulfotransferase activity
Molecular function: chondroitin 4-sulfotransferase activity; N-acetylgalactosamine 4-O-sulfotransferase activity; N-acetylgalactosamine 4-sulfate 6-O-sulfotransferase activity
Process: metabolic process; primary metabolic process; carbohydrate metabolic process; carbohydrate biosynthetic process

References:
PMID 14702039, PMID 15489334, PMID 11056388, PMID 10781601, PMID 12847091, PMID 15273723, PMID 15628971